An enzyme

The enzyme described above: Transferred to 3.4.22.3
EC 3.4.4.12
Class: Hydrolases > Acting on peptide bonds (peptidases) > Peptidyl peptide hydrolases (deleted sub-subclass)

Comment:
Transferred entry: ficin. Now EC 3.4.22.3, ficain

History:
EC 3.4.4.12 created 1961, deleted 1972
